EC 1.1.1.284: S-(hydroxymethyl)glutathione dehydrogenase (BRENDA) (part 8 of 11)

Protein in Lotus japonicus: I3ST14 (Lotus corniculatus var. japonicus) [Jahnova 2019]
Natural substrates and products in Lotus japonicus: in the dehydrogenase mode, GSNOR using NAD+ as a coenzyme the oxidation of S-hydroxymethylglutathione (HMGSH), spontaneously formed from formaldehyde and glutathione to S-formylglutathione, which is further hydrolyzed to glutathione and formate by S-formylglutathione hydrolase. In the reductase mode, GSNOR catalyzes the reduction of S-nitrosoglutathione (GSNO) using NADH to an unstable intermediate N-hydroxysulfinamide (GSNHOH). Depending on the local concentration of GSH, GSNHOH is either decomposed to glutathione disulfide (GSSG) and hydroxylamine at high GSH levels, or at low GSH levels spontaneously converts to glutathione sulfinamid (GSONH2), which can be hydrolyzed to glutathione sulfinic acid (GSOOH) and ammonia. Another factor involved in the regulation of GSNO turnover is the accessibility of NADH, a co-substrate in the reduction of GSNO [Jahnova 2019]; S-(hydroxymethyl)glutathione + NAD+ -> S-formylglutathione + NADH + H+ [Jahnova 2019]; S-nitrosoglutathione + NADH + H+ => GSSG + ammonia + NAD+ [Jahnova 2019]
Substrates and products in Lotus japonicus: plant GSNOR catalyzes the oxidation of HMGSH, geraniol, cinnamyl alcohol, omega-hydroxyfatty acids, and aliphatic alcohols with chains longer than four carbons, to corresponding aldehydes using NAD+ as a coenzyme. Short-chain alcohols, e.g. ethanol and propanol, are not enzyme substrates. In the reductase mode, plant GSNOR preferentially catalyzes the reduction of GSNO, while reactions with either aliphatic or aromatic aldehydes are insignificant. GSNO is reduced with 15-20times higher catalytic efficiency compared to the oxidation of HMGSH [Jahnova 2019]
Cofactors in Lotus japonicus: GSNOR cannot use NADPH in the reduction of GSNO [Jahnova 2019]; NADH [Jahnova 2019]
Function in Lotus japonicus: evolution (GSNOR is evolutionarily conserved, it is reclassified as S-(hydroxymethyl)glutathione dehydrogenase (EC 1.1.1.284). FALDH and ADH3 are identical enzymes. GSNOR also is a Zn-dependent medium-chain class III alcohol dehydrogenase (ADH3, EC 1.1.1.1). GSNOR also is glutathione-dependent formaldehyde dehydrogenase (FALDH, EC 1.2.1.1). Eukaryotic GSNORs are highly conserved and unusually cysteine-rich proteins) [Jahnova 2019]; malfunction (water stress, a problem for plant growth and productivity, in Lotus japonicus leads to both oxidative and nitrosative stress. Among others, cellular NO and S-nitrosothiol content are increased, GSNOR activity is reduced, and protein tyrosine nitration is stimulated) [Jahnova 2019]; physiological function (S-nitrosoglutathione reductase (GSNOR) is the master regulator of protein S-nitrosation in plant NO signaling. GSNOR functions are mediated by its enzymatic activity, which catalyzes irreversible GSNO conversion to oxidized glutathione within the cellular catabolism of nitric oxide. GSNOR is involved in the maintenance of balanced levels of reactive nitrogen species and in the control of cellular redox state. Multiple functions of GSNOR in plant development via NO-dependent and -independent signaling mechanisms and in plant defense responses to abiotic and biotic stress conditions. It is the key enzyme of the regulation of S-nitrosation and formaldehyde detoxification. Via removing GSNO, GSNOR plays a critical role in the metabolism of RNSs, in the homeostasis of intracellular levels of NO and in control of the trans-nitrosation equilibrium between S-nitrosylated proteins and GSNO, the most common low-molecular weight S-nitrosothiol. In trans-nitrosation reactions, the nitroso group is transferred among thiols on proteins and low-molecular weight peptides. GSNO reduction by GSNOR is an irreversible reaction, and the products can no longer nitrosate cellular proteins. GSNOR is a cytosolic enzyme that catalyzes the NADH-dependent reduction of GSNO, leading to the formation of glutathione disulfide (GSSG) and ammonium. GSNOR also is glutathione-dependent formaldehyde dehydrogenase (FALDH, EC 1.2.1.1). The proper substrate for FALDH is the hemithioacetal S-hydroxymethylglutathione (HMGSH), formed nonenzymatically from formaldehyde and glutathione. The enzyme is reclassified as S-(hydroxymethyl)glutathione dehydrogenase. Enzyme reactions overview. Since GSNOR cannot use NADPH in the reduction of GSNO, it is controlled by NADH availability and increasing levels of NADH are proposed to trigger the GSNO reduction. GSNOR enzymes themselves produce NADH in the process of the oxidation of formaldehyde, formaldehyde likely triggers the reduction of GSNO, regulation of the enzyme, overview. GSNOR modulates NO-induced nitrosative stress in rice plants grown under aluminum stress, which leads to accumulation of both ROSs and RNSs) [Jahnova 2019]
Expression in Lotus japonicus: down-regulated (water stress, a problem for plant growth and productivity, in Lotus japonicus leads to both oxidative and nitrosative stress. Among others, cellular NO and S-nitrosothiol content are increased, GSNOR activity is reduced, and protein tyrosine nitration is stimulated) [Jahnova 2019]
Localisation in Lotus japonicus: cytosol [Jahnova 2019]
Names used in Lotus japonicus: ADH3 [Jahnova 2019]; FALDH [Jahnova 2019]; GSNOR [Jahnova 2019]; HMGSH dehydrogenase [Jahnova 2019]; S-nitrosoglutathione reductase [Jahnova 2019]

Protein in Oryza sativa: studied in [Jahnova 2019]
Natural substrates and products in Oryza sativa: in the dehydrogenase mode, GSNOR using NAD+ as a coenzyme the oxidation of S-hydroxymethylglutathione (HMGSH), spontaneously formed from formaldehyde and glutathione to S-formylglutathione, which is further hydrolyzed to glutathione and formate by S-formylglutathione hydrolase. In the reductase mode, GSNOR catalyzes the reduction of S-nitrosoglutathione (GSNO) using NADH to an unstable intermediate N-hydroxysulfinamide (GSNHOH). Depending on the local concentration of GSH, GSNHOH is either decomposed to glutathione disulfide (GSSG) and hydroxylamine at high GSH levels, or at low GSH levels spontaneously converts to glutathione sulfinamid (GSONH2), which can be hydrolyzed to glutathione sulfinic acid (GSOOH) and ammonia. Another factor involved in the regulation of GSNO turnover is the accessibility of NADH, a co-substrate in the reduction of GSNO [Jahnova 2019]; S-(hydroxymethyl)glutathione + NAD+ -> S-formylglutathione + NADH + H+ [Jahnova 2019]; S-nitrosoglutathione + NADH + H+ => GSSG + ammonia + NAD+ [Jahnova 2019]
Substrates and products in Oryza sativa: plant GSNOR catalyzes the oxidation of HMGSH, geraniol, cinnamyl alcohol, omega-hydroxyfatty acids, and aliphatic alcohols with chains longer than four carbons, to corresponding aldehydes using NAD+ as a coenzyme. Short-chain alcohols, e.g. ethanol and propanol, are not enzyme substrates. In the reductase mode, plant GSNOR preferentially catalyzes the reduction of GSNO, while reactions with either aliphatic or aromatic aldehydes are insignificant. GSNO is reduced with 15-20times higher catalytic efficiency compared to the oxidation of HMGSH [Jahnova 2019]
Cofactors in Oryza sativa: GSNOR cannot use NADPH in the reduction of GSNO [Jahnova 2019]; NADH [Jahnova 2019]
Function in Oryza sativa: evolution (GSNOR is evolutionarily conserved, it is reclassified as S-(hydroxymethyl)glutathione dehydrogenase (EC 1.1.1.284). FALDH and ADH3 are identical enzymes. GSNOR also is a Zn-dependent medium-chain class III alcohol dehydrogenase (ADH3, EC 1.1.1.1). GSNOR also is glutathione-dependent formaldehyde dehydrogenase (FALDH, EC 1.2.1.1). Eukaryotic GSNORs are highly conserved and unusually cysteine-rich proteins) [Jahnova 2019]; malfunction (a fast increase in S-nitrosothiol content and a reduction of the leaf photosynthesis ratio are a result of suppressed GSNOR activity with specific inhibitors) [Jahnova 2019]; physiological function (S-nitrosoglutathione reductase (GSNOR) is the master regulator of protein S-nitrosation in plant NO signaling. GSNOR functions are mediated by its enzymatic activity, which catalyzes irreversible GSNO conversion to oxidized glutathione within the cellular catabolism of nitric oxide. GSNOR is involved in the maintenance of balanced levels of reactive nitrogen species and in the control of cellular redox state. Multiple functions of GSNOR in plant development via NO-dependent and -independent signaling mechanisms and in plant defense responses to abiotic and biotic stress conditions. It is the key enzyme of the regulation of S-nitrosation and formaldehyde detoxification. Via removing GSNO, GSNOR plays a critical role in the metabolism of RNSs, in the homeostasis of intracellular levels of NO and in control of the trans-nitrosation equilibrium between S-nitrosylated proteins and GSNO, the most common low-molecular weight S-nitrosothiol. In trans-nitrosation reactions, the nitroso group is transferred among thiols on proteins and low-molecular weight peptides. GSNO reduction by GSNOR is an irreversible reaction, and the products can no longer nitrosate cellular proteins. GSNOR is a cytosolic enzyme that catalyzes the NADH-dependent reduction of GSNO, leading to the formation of glutathione disulfide (GSSG) and ammonium. GSNOR also is glutathione-dependent formaldehyde dehydrogenase (FALDH, EC 1.2.1.1). The proper substrate for FALDH is the hemithioacetal S-hydroxymethylglutathione (HMGSH), formed nonenzymatically from formaldehyde and glutathione. The enzyme is reclassified as S-(hydroxymethyl)glutathione dehydrogenase. Enzyme reactions overview. Since GSNOR cannot use NADPH in the reduction of GSNO, it is controlled by NADH availability and increasing levels of NADH are proposed to trigger the GSNO reduction. GSNOR enzymes themselves produce NADH in the process of the oxidation of formaldehyde, formaldehyde likely triggers the reduction of GSNO, regulation of the enzyme, overview. GSNOR modulates NO-induced nitrosative stress in rice plants grown under aluminum stress, which leads to accumulation of both ROSs and RNSs) [Jahnova 2019]
Expression in Oryza sativa: up-regulated (GSNOR gene expression and enzymatic activity are slightly higher and the enzymatic activity is significantly increased by NO treatment in rice plants grown under aluminum stress) [Jahnova 2019]
Localisation in Oryza sativa: cytosol [Jahnova 2019]
Names used in Oryza sativa: ADH3 [Jahnova 2019]; FALDH [Jahnova 2019]; GSNOR [Jahnova 2019]; HMGSH dehydrogenase [Jahnova 2019]; S-nitrosoglutathione reductase [Jahnova 2019]

Protein in Schwanniomyces vanrijiae: studied in [Kato 1982, Kato 1983]
Natural substrates and products in Schwanniomyces vanrijiae: formaldehyde + glutathione + NAD+ -> S-formylglutathione + NADH + H+ (resistance to formaldehyde is attributed to detoxification by oxidation) [Kato 1982]
Substrates and products in Schwanniomyces vanrijiae: formaldehyde + glutathione + NAD+ -> S-formylglutathione + NADH + H+ [Kato 1982, Kato 1983]; methylglyoxal + glutathione + NAD+ -> S-pyruvylglutathione + NADH [Kato 1983]
Cofactors in Schwanniomyces vanrijiae: NAD+ [Kato 1982, Kato 1983]
KM in Schwanniomyces vanrijiae: 0.31 mM for NAD+ [Kato 1983]; 1.14 mM for formaldehyde [Kato 1983]
Specific activity in Schwanniomyces vanrijiae: 184 µmol/min/mg [Kato 1983]
Subunits in Schwanniomyces vanrijiae: dimer (2 * 40000, SDS-PAGE) [Kato 1983]
Molecular weight in Schwanniomyces vanrijiae: 40000 Da (2 * 40000, SDS-PAGE) [Kato 1983]; 72000 Da (gel filtration) [Kato 1983]
pH optimum in Schwanniomyces vanrijiae: 8 [Kato 1983]
Temperature optimum in Schwanniomyces vanrijiae: 35 °C [Kato 1983]
pH stability in Schwanniomyces vanrijiae: 6.5-8.5 (4°C, 3 d, stable) [Kato 1983]
Thermal stability in Schwanniomyces vanrijiae: 30 °C (10 min, stable) [Kato 1983]
Storage in Schwanniomyces vanrijiae: 5°C, 10 mM potassium phosphate buffer, pH 7.5, 0.1% 2-mercaptoethanol, stable for at least 1 month [Kato 1983]

Protein in Haemophilus influenzae: studied in [Gutheil 1997]; adhC (A5HES9) (strain Rd KW20, gene adhC) [Kidd 2007]
Natural substrates and products in Haemophilus influenzae: formaldehyde + glutathione + NAD+ -> S-formylglutathione + NADH + H+ (inducible enzyme, at least one function of the enzyme in Gram-negative bacteria is to detoxify exogenous formaldehyde encountered in their environment) [Gutheil 1997]; genes adhC and nmlRHI are required for defense against S-nitrosoglutathione in the organism, regulation of the adhC-estD operon, overview [Kidd 2007]
Substrates and products in Haemophilus influenzae: formaldehyde + glutathione + NAD+ -> S-formylglutathione + NADH + H+ [Gutheil 1997]; AdhC has NADH-dependent S-nitrosoglutathione reductase activity [Kidd 2007]
Cofactors in Haemophilus influenzae: NAD+ [Gutheil 1997]; NADH (dependent on) [Kidd 2007]
Variants in Haemophilus influenzae: chromosomal inactivation of either adhC or nmlRHI resulted in sensitivity to S-nitrosoglutathione and decreased S-nitrosoglutathione reductase activity, the NmlRHI-AdhC system in the genome sequences of nontypeable Haemophilus influenzae strains R2846, R2866, and 86-028NP shows variations, the adhC gene of strain 86-028NP is nonfunctional due to a premature stop codon, polymorphisms in the operator/promoter region of strain R2866 result in reduced enzyme activity, genotyping of clinical isolates, overview [Kidd 2007]
Cloning in Haemophilus influenzae: gene adhC, encoded in the adhC-estD operon, expression of the adhC-estD operon is regulated by NmlRHI in strain Rd KW20, the Neisseria MerR-like regulator, overview. The NmlRHI-AdhC system in the genome sequences of nontypeable Haemophilus influenzae strains R2846, R2866, and 86-028NP shows variations, the adhC gene of strain 86-028NP is nonfunctional due to a premature stop codon, polymorphisms in the operator/promoter region of strain R2866 result in reduced enzyme activity, genotyping of clinical isolates, in silico promoter analysis, overview [Kidd 2007]
Names used in Haemophilus influenzae: AdhC [Kidd 2007]; class III alcohol dehydrogenase [Kidd 2007]; glutathione-dependent alcohol dehydrogenase [Kidd 2007]; GSNO reductase [Kidd 2007]; NADH-GSNO oxidoreductase [Kidd 2007]; S-nitrosoglutathione reductase [Kidd 2007]

Protein in Staphylococcus aureus: NCTC 8325 [Tavares 2009]
Substrates and products in Staphylococcus aureus: no activity for NO, S-nitrosocysteine, or S-nitrosohomocysteine [Tavares 2009]; S-nitrosoglutathione + NAD(P)H + H+ -> ? (NADPH-dependent activity is higher than NADH-dependent activity) [Tavares 2009]
Cofactors in Staphylococcus aureus: NADH [Tavares 2009]; NADPH (NADPH-dependent activity is higher than NADH-dependent activity) [Tavares 2009]
KM in Staphylococcus aureus: 0.1806 mM for S-nitrosoglutathione (at pH 7.6) [Tavares 2009]
kcat in Staphylococcus aureus: 0.02 s-1 for S-nitrosoglutathione (at pH 7.6) [Tavares 2009]
Function in Staphylococcus aureus: physiological function (NtrA is a bifunctional enzyme that exhibits nitroreductase and S-nitrosoglutathione reductase activity. Even though the presence of NtrA contributes to the activation of nitrofurans, in the absence of these antibiotics NtrA acts as a defense system that allows the decomposition of endogenously formed S-nitrosoglutathione, which occurs when Staphylococcus aureus is exposed to nitrosative stress, thus avoiding the harmful effects caused by transnitrosylation reactions. Inactivation of the putative nitroreductase SA0UHSC_00833 increases the sensitivity to S-nitrosoglutathione and augments its resistance to nitrofurans. Expression of NtrA from the pMK4 plasmid restores the wild-type phenotype) [Tavares 2009]
Expression in Staphylococcus aureus: up-regulated (S-nitrosoglutathione significantly upregulates the SA0UHSC_00833 gene) [Tavares 2009]
Subunits in Staphylococcus aureus: x * 21000, SDS-PAGE [Tavares 2009]
Molecular weight in Staphylococcus aureus: 21000 Da (x * 21000, SDS-PAGE) [Tavares 2009]
Cloning in Staphylococcus aureus: wild-type cloned into pET28a(+), yielding pET28NtrA, and transformed in Escherichia coli BL21-Gold(DE3). DELTAntrA mutant (LMSA833) ligated to pSP64D-E (pSP64-SA0833) and integrated into Staphylococcus aureus RN4220 [Tavares 2009]
Names used in Staphylococcus aureus: nitroreductase [Tavares 2009]; NTRA [Tavares 2009]; S-nitrosoglutathione reductase [Tavares 2009]; SA0UHSC_00833 [Tavares 2009]

Protein in Spinacia oleracea: A0A182BP76 (cv. chaoji) [Wang 2020]
Natural substrates and products in Spinacia oleracea: S-nitrosoglutathione + NADH + H+ => GSSG + ammonia + NAD+ [Wang 2020]
Cofactors in Spinacia oleracea: NADH [Wang 2020]
Function in Spinacia oleracea: malfunction (overexpression of SoGSNOR in tobacco increases the germination rate of transgenic seeds, compared to the wild-type under nitrate stress. Higher photosynthetic rate, transpiration rate, stomatal conductance, water use efficiency and expression level of some stress-related genes are detected in the transgenic seedlings compared to wild-type under nitrate stress. The transgenic tobacco seedlings have lower malondialdehyde content, reactive oxygen species (ROS) fluorescence, and higher activities and transcript level of superoxide dismutase, catalase, peroxidase under nitrate stress. SoGSNOR transgenic tobacco plants have lower nitrate reductase activity and protein level, higher GSNOR and non-symbiotic class 1 hemoglobin (nsHb) protein level than the wild-type plants, leading to lower NO accumulation and SNOs contents under nitrate stress. Overexpression of SoGSNOR increases nitrate stress tolerance of tobacco by regulating ROS and RNS metabolism) [Wang 2020]; physiological function (S-nitrosylation, the addition of nitric oxide (NO) moiety to a reactive cysteine thiol, to form an S-nitrosothiol (SNO), is a prototypic redox-based post-translational modification. S-nitrosoglutathione reductase (GSNOR) is the major regulator of total cellular SNO levels in plants. It plays a role in excess nitrate stress) [Wang 2020]
Expression in Spinacia oleracea: down-regulated (the transcript and protein level of SoGSNOR are reduced after excess nitrate treatment for 24 h. Addition of NO donor to the nitrate solution decreases the SoGSNOR expression, while supplementation inhibitor of nitrate reductase and nitric oxide synthase increases its expression) [Wang 2020]; up-regulated (supplementation inhibitor of nitrate reductase and nitric oxide synthase increases SoGSNOR expression) [Wang 2020]
Source tissue in Spinacia oleracea: leaf [Wang 2020]; seedling [Wang 2020]
Variants in Spinacia oleracea: overexpression of SoGSNOR alleviates excess nitrate-induced oxidative stress in transgenic Nicotiana tabacum cv. NC89 seedlings, phenotype, overview. Overexpression SoGSNOR enhances the germination rate of transgenic tobacco seeds under nitrate stress, and overexpression of SoGSNOR results in lower NO and SNOs contents in the tobacco seedlings [Wang 2020]
Subunits in Spinacia oleracea: x * 40800, about, sequence calculation [Wang 2020]
pI in Spinacia oleracea: 6.82 (sequence calculation) [Wang 2020]
Cloning in Spinacia oleracea: DNA and amino acid sequence determination and analysis, sequence comparison, recombinant overexpression of SoGSNOR in transgenic Nicotiana tabacum cv. NC89 seedlings using the agrobacterium tumefaciens strain LBA4404 transfection system, quantitative RT-PCR enzyme expression analysis [Wang 2020]
Names used in Spinacia oleracea: GSNOR [Wang 2020]; S-nitrosoglutathione reductase [Wang 2020]; SoGSNOR [Wang 2020]

Protein in Physcomitrium patens: LOC112290780 (A0A2K1JM97) [Jahnova 2019]
Natural substrates and products in Physcomitrium patens: in the dehydrogenase mode, GSNOR using NAD+ as a coenzyme the oxidation of S-hydroxymethylglutathione (HMGSH), spontaneously formed from formaldehyde and glutathione to S-formylglutathione, which is further hydrolyzed to glutathione and formate by S-formylglutathione hydrolase. In the reductase mode, GSNOR catalyzes the reduction of S-nitrosoglutathione (GSNO) using NADH to an unstable intermediate N-hydroxysulfinamide (GSNHOH). Depending on the local concentration of GSH, GSNHOH is either decomposed to glutathione disulfide (GSSG) and hydroxylamine at high GSH levels, or at low GSH levels spontaneously converts to glutathione sulfinamide (GSONH2), which can be hydrolyzed to glutathione sulfinic acid (GSOOH) and ammonia. Another factor involved in the regulation of GSNO turnover is the accessibility of NADH, a co-substrate in the reduction of GSNO [Jahnova 2019]; S-(hydroxymethyl)glutathione + NAD+ -> S-formylglutathione + NADH + H+ [Jahnova 2019]; S-nitrosoglutathione + NADH + H+ => GSSG + ammonia + NAD+ [Jahnova 2019]
Substrates and products in Physcomitrium patens: plant GSNOR catalyzes the oxidation of HMGSH, geraniol, cinnamyl alcohol, omega-hydroxyfatty acids, and aliphatic alcohols with chains longer than four carbons, to corresponding aldehydes using NAD+ as a coenzyme. Short-chain alcohols, e.g. ethanol and propanol, are not enzyme substrates. In the reductase mode, plant GSNOR preferentially catalyzes the reduction of GSNO, while reactions with either aliphatic or aromatic aldehydes are insignificant [Jahnova 2019]
Cofactors in Physcomitrium patens: GSNOR cannot use NADPH in the reduction of GSNO [Jahnova 2019]; NADH [Jahnova 2019]
Function in Physcomitrium patens: evolution (GSNOR is evolutionarily conserved, it is reclassified as S-(hydroxymethyl)glutathione dehydrogenase (EC 1.1.1.284). FALDH and ADH3 are identical enzymes. GSNOR also is a Zn-dependent medium-chain class III alcohol dehydrogenase (ADH3, EC 1.1.1.1). GSNOR also is glutathione-dependent formaldehyde dehydrogenase (FALDH, EC 1.2.1.1)) [Jahnova 2019]; physiological function (S-nitrosoglutathione reductase (GSNOR) is the master regulator of protein S-nitrosation in plant NO signaling. GSNOR functions are mediated by its enzymatic activity, which catalyzes irreversible GSNO conversion to oxidized glutathione within the cellular catabolism of nitric oxide. GSNOR is involved in the maintenance of balanced levels of reactive nitrogen species and in the control of cellular redox state. Multiple functions of GSNOR in plant development via NO-dependent and -independent signaling mechanisms and in plant defense responses to abiotic and biotic stress conditions. It is the key enzyme of the regulation of S-nitrosation and formaldehyde detoxification. Via removing GSNO, GSNOR plays a critical role in the metabolism of RNSs, in the homeostasis of intracellular levels of NO and in control of the trans-nitrosation equilibrium between S-nitrosylated proteins and GSNO, the most common low-molecular weight S-nitrosothiol. In trans-nitrosation reactions, the nitroso group is transferred among thiols on proteins and low-molecular weight peptides. GSNO reduction by GSNOR is an irreversible reaction, and the products can no longer nitrosate cellular proteins. GSNOR is a cytosolic enzyme that catalyzes the NADH-dependent reduction of GSNO, leading to the formation of glutathione disulfide (GSSG) and ammonium. GSNOR also is glutathione-dependent formaldehyde dehydrogenase (FALDH, EC 1.2.1.1). The proper substrate for FALDH is the hemithioacetal S-hydroxymethylglutathione (HMGSH), formed nonenzymatically from formaldehyde and glutathione. The enzyme is reclassified as S-(hydroxymethyl)glutathione dehydrogenase. Enzyme reactions overview. Since GSNOR cannot use NADPH in the reduction of GSNO, it is controlled by NADH availability and increasing levels of NADH are proposed to trigger the GSNO reduction. GSNOR enzymes themselves produce NADH in the process of the oxidation of formaldehyde, formaldehyde likely triggers the reduction of GSNO, regulation of the enzyme, overview. GSNOR is involved in plant responses to cold and heat stress) [Jahnova 2019]
Localisation in Physcomitrium patens: mitochondrion (the enzyme contains a mitochondrial targeting peptide) [Jahnova 2019]
Names used in Physcomitrium patens: ADH3 [Jahnova 2019]; FALDH [Jahnova 2019]; GSNOR [Jahnova 2019]; HMGSH dehydrogenase [Jahnova 2019]; PmGSNOR [Jahnova 2019]; S-nitrosoglutathione reductase [Jahnova 2019]

Protein in Escherichia coli: studied in [Kaulfers 1991, Gutheil 1997, Staab 2008b]; alcohol dehydrogenase III [Fernandez 1997]
Natural substrates and products in Escherichia coli: formaldehyde + glutathione + NAD+ -> S-formylglutathione + NADH + H+ (enzymatic degradation of formaldehyde seems to play an important role in resistance against formaldehyde) [Kaulfers 1991]; formaldehyde + glutathione + NAD+ -> S-formylglutathione + NADH + H+ [Fernandez 1997]; formaldehyde + glutathione + NAD+ -> S-formylglutathione + NADH + H+ (inducible enzyme, at least one function of the enzyme in Gram-negative bacteria is to detoxify exogenous formaldehyde encountered in their environment) [Gutheil 1997]
Substrates and products in Escherichia coli: formaldehyde + glutathione + NAD+ -> S-formylglutathione + NADH + H+ [Kaulfers 1991, Gutheil 1997]; formaldehyde + S-hydroxymethyl glutathione + NAD+ -> ? [Fernandez 1997]
Cofactors in Escherichia coli: NAD+ [Kaulfers 1991, Fernandez 1997, Gutheil 1997, Staab 2008b]
KM in Escherichia coli: 0.094 mM for S-hydroxymethyl glutathione [Fernandez 1997]
kcat in Escherichia coli: 156 s-1 for S-hydroxymethyl glutathione [Fernandez 1997]
Function in Escherichia coli: physiological function (importance of ADH3 in formaldehyde resistance) [Staab 2008b]
Names used in Escherichia coli: ADH3 [Staab 2008b]; alcohol dehydrogenase 3 [Staab 2008b]; GSNO reductase [Staab 2008b]; S-nitrosoglutathione reductase [Staab 2008b]

Protein in Pseudomonas putida: studied in [Kato 1983]
Substrates and products in Pseudomonas putida: formaldehyde + glutathione + NAD+ -> S-formylglutathione + NADH + H+ [Kato 1983]; methylglyoxal + glutathione + NAD+ -> S-pyruvylglutathione + NADH [Kato 1983]
Cofactors in Pseudomonas putida: NAD+ [Kato 1983]
KM in Pseudomonas putida: 0.15 mM for NAD+ [Kato 1983]; 0.39 mM for formaldehyde [Kato 1983]
Specific activity in Pseudomonas putida: 185 µmol/min/mg [Kato 1983]
Subunits in Pseudomonas putida: dimer (2 * 42000, SDS-PAGE) [Kato 1983]
Molecular weight in Pseudomonas putida: 42000 Da (2 * 42000, SDS-PAGE) [Kato 1983]; 72000 Da (gel filtration) [Kato 1983]
pH optimum in Pseudomonas putida: 9 [Kato 1983]
Temperature optimum in Pseudomonas putida: 45 °C [Kato 1983]
pH stability in Pseudomonas putida: 6-8.5 (4°C, 3 d, stable) [Kato 1983]
Thermal stability in Pseudomonas putida: 40 °C (10 min, stable) [Kato 1983]
Storage in Pseudomonas putida: 5°C, 10 mM potassium phosphate buffer, pH 7.5, 0.1% 2-mercaptoethanol, stable for at least 1 month [Kato 1983]

Protein in Nicotiana sylvestris: LOC104239734 (A0A1U7Y0I8) [Lindermayr 2018]
Natural substrates and products in Nicotiana sylvestris: S-nitrosoglutathione + NAD(P)H + H+ => GSSG + ammonia + NAD(P)+ [Lindermayr 2018]
Cofactors in Nicotiana sylvestris: NADH [Lindermayr 2018]; NADPH [Lindermayr 2018]
Metals and ions in Nicotiana sylvestris: Zn2+ (the enzyme is a homodimer coordinating two zinc atoms per subunit) [Lindermayr 2018]
Inhibitors (-) in Nicotiana sylvestris: oxidative post-translationally modification of GSNOR inhibits the activity of the enzyme suggesting a direct crosstalk between reactive oxygen species (ROS)- and reactive nitrogen species (RNS)-signaling [Lindermayr 2018]
Function in Nicotiana sylvestris: evolution (GSNOR belongs to the class III alcohol dehydrogenase family) [Lindermayr 2018]; malfunction (oxidative post-translationally modification of GSNOR inhibits the activity of the enzyme suggesting a direct crosstalk between ROS- and RNS-signaling, regulatory effects of reactive oxygen species (ROS) on GSNOR, overview. Physiological function of ROS-dependent inhibition of GSNOR) [Lindermayr 2018]; cysteine residues are targets for reversible and irreversible redox-modifications and play an important role in redox signaling. GSNOR is remarkably cysteine rich. In total plant GSNORs have 14 to 16 cysteine residues. Thirteen of them are highly conserved within plant GSNORs. Three of them (Cys10, Cys271, Cys370) are located on the protein surface making them directly accessible for post-translational modifications. Moreover, three cysteine residues (Cys47, Cys177, Cys271) are located in the substrate binding site, where Cys47 and Cys177 are coordinating the catalytic Zn2+ together with His69 and a water molecule. The structural Zn2+ is coordinated by Cys99, Cys102, Cys105, and Cys113. Accessibility and physico-chemical features of cysteine residues define their redox-reactivity and the 3-dimensional structure of GSNOR allows to identifying such surface-exposed, redox-sensitive cysteine residues [Lindermayr 2018]; physiological function (nitric oxide radical (radical NO) acts as signaling molecule in plants being involved in diverse physiological processes such as germination, root growth, stomata closing and response to biotic and abiotic stress. S-Nitrosoglutathione (GSNO) is the storage and transport form of radical NO and has a very important function in radical NO signaling since it can transfer its radical NO moiety to other proteins (trans-nitrosylation). The level of GSNO and thus the level of S-nitrosylated proteins are regulated by GSNO-reductase (GSNOR). In this way, this enzyme regulates the S-nitrosothiol levels and plays a balancing role in fine-tuning radical NO signaling) [Lindermayr 2018]
Expression in Nicotiana sylvestris: in tobacco, the GSNOR gene is regulated by wounding and salicylic acid, although the activity [Lindermayr 2018]
Subunits in Nicotiana sylvestris: homodimer [Lindermayr 2018]
Names used in Nicotiana sylvestris: GSNOR [Lindermayr 2018]; S-nitrosoglutathione reductase [Lindermayr 2018]

References:
[Kato 1982] Kato, N.; Miyawaki, N.; Sakazawa, C. Oxidation of formaldehyde by the resistant yeasts Debaryomyces vanriji and Trichosporon penicillatum (1982), Agric. Biol. Chem., 46, 655-661.
[Kaulfers 1991] Kaulfers, P.M.; Marquardt, A. Demonstration of formaldehyde dehydrogenase activity in formaldehyde-resistant Enterobacteriacea (1991), FEMS Microbiol. Lett., 79, 335-338.
[Fernandez 1997] Fernandez, M.R.; Biosca, J.A.; Martinez, M.C.; Achkor, H.; Farres, J.; Pares, X. Formaldehyde dehydrogenase from yeast and plant: implications for the general functional and structural significance of class III alcohol dehydrogenase (1997), Adv. Exp. Med. Biol., 414, 373-381.
[Kato 1983] Kato, N.; Miyawaki, N.; Sakazawa, C. Formaldehyde dehydrogenase from formaldehyde-resistant Debaryomyces vanriji FT-1 and Pseudomonas putida F61 (1983), Agric. Biol. Chem., 47, 415-416.
[Gutheil 1997] Gutheil, W.G.; Kasimoglu, E.; Nicholson, P.C. Induction of glutathione-dependent formaldehyde dehydrogenase activity in Escherichia coli and Hemophilus influenza (1997), Biochem. Biophys. Res. Commun., 238, 693-696.
[Kidd 2007] Kidd, S.P.; Jiang, D.; Jennings, M.P.; McEwan, A.G. Glutathione-dependent alcohol dehydrogenase AdhC is required for defense against nitrosative stress in Haemophilus influenzae (2007), Infect. Immun., 75, 4506-4513.
[Staab 2008b] Staab, C.A.; Hellgren, M.; Hoeoeg, J.O. Medium- and short-chain dehydrogenase/reductase gene and protein families: Dual functions of alcohol dehydrogenase 3: implications with focus on formaldehyde dehydrogenase and S-nitrosoglutathione reductase activities (2008), Cell. Mol. Life Sci., 65, 3950-3960.
[Tavares 2009] Tavares, A.F.; Nobre, L.S.; Melo, A.M.; Saraiva, L.M. A novel nitroreductase of Staphylococcus aureus with S-nitrosoglutathione reductase activity (2009), J. Bacteriol., 191, 3403-3406.
[Lindermayr 2018] Lindermayr, C. Crosstalk between reactive oxygen species and nitric oxide in plants key role of S-nitrosoglutathione reductase (2018), Free Radic. Biol. Med., 122, 110-115 .
[Wang 2020] Wang, M.; Dong, Y.; Yan, J.; Han, Q.; Li, K.; Xu, H. Overexpression of the spinach S-nitrosoglutathione reductase (SoGSNOR) in tobacco resulted in enhanced nitrate stress tolerance (2020), Plant Cell Tissue Organ Cult., 143, 173-187 .
[Jahnova 2019] Jahnova, J.; Luhova, L.; Petrivalsky, M. S-nitrosoglutathione reductase - the master regulator of protein S-nitrosation in plant NO signaling (2019), Plants (Basel), 8, 48 .